# The Hapless2 Male Gamete Fusion Factor (Fusexin) Family (TC 1.N.3)

Transporter Classification Database family. Class 1: Channels/Pores; subclass 1.N: .

The HAP2/GCS1 gene first appeared in the common ancestor of plants, animals, and protists, and is required in the male gamete for fusion to the female gamete in the unicellular organisms Chlamydomonas and PlasmodiumSteele and Dana 2009 identified a HAP2/GCS1 gene in the genome sequence of the sponge Amphimedon queenslandica. This finding provides a continuous evolutionary history of HAP2/GCS1 from unicellular organisms into the metazoan lineage. Divergent versions of the HAP2/GCS1 gene are also present in the genomes of some but not all arthropods. By examining the expression of the HAP2/GCS1 gene in the cnidarian Hydra, we have found the first evidence supporting the hypothesis that HAP2/GCS1 was used for male gamete fusion in the ancestor of extant metazoans and that it retains that function in modern cnidarians. Reviewed by Hernández and Podbilewicz 2017.

The fusion of a sperm with an egg requires gamete interaction in Arabidopsis depend on small cysteine-rich EC1 (EGG CELL 1) proteins accumulating in storage vesicles of the egg cell (Sprunck et al. 2012). Upon sperm arrival, EC1-containing vesicles are exocytosed. The sperm endomembrane system responds to exogenously applied EC1 peptides by redistributing the potential gamete fusogen HAP2/GCS1 (HAPLESS 2/GENERATIVE CELL SPECIFIC 1) to the cell surface. Fertilization studies with ec1 quintuple mutants showed that successful male-female gamete interactions are necessary to prevent multiple-sperm cell delivery (Sprunck et al. 2012). Thus, mutual gamete activation, regulated exocytosis, and sperm plasma membrane modifications govern flowering plant gamete interactions.

Loss of HAPLESS 2/GENERATIVE CELL SPECIFIC 1 (HAP2/GCS1) proteins results in gamete fusion failure in diverse organisms. Arabidopsis thaliana HAP2/GCS1 is sufficient to promote mammalian cell-cell fusion (Valansi et al. 2017). Hemifusion and complete fusion depend on HAP2/GCS1 presence in both fusing cells, and expression of HAP2 on the surface of pseudotyped vesicular stomatitis virus results in homotypic virus-cell fusion. The Caenorhabditis elegans Epithelial Fusion Failure 1 (EFF-1) somatic cell fusogen can replace HAP2/GCS1 in one of the fusing membranes, indicating that HAP2/GCS1 and EFF-1 share a similar fusion mechanism. Structural modeling of the HAP2/GCS1 protein family predicts that they are homologous to EFF-1 and viral class II fusion proteins (e.g., Zika virus). This superfamily has been named 'Fusexins': fusion proteins essential for sexual reproduction and exoplasmic merger of plasma membranes. Valansi et al. 2017 suggested a common origin and evolution of sexual reproduction, enveloped virus entry into cells, and somatic cell fusion.

HAP2/GCS1, may be an ancient gamete fusogen. Using template-based structural homology modeling, Pinello et al. 2017 showed that the ectodomain of HAP2 orthologs from Tetrahymena thermophila and other species adopt a protein fold remarkably similar to the dengue virus E glycoprotein and related class II viral fusogens. Alterations to a region in and around a predicted 'fusion loop' in T. thermophila HAP2 were found to abrogate membrane pore formation in mating cells. Consistently, a synthetic peptide corresponding to the HAP2 fusion loop was found to interact directly with model membranes. Maybe sex arose as the byproduct of selection for the horizontal transfer of a 'selfish' genetic element from cell to cell via membrane fusion (Pinello et al. 2017).